Automatic matches of the figure's words to Homo sapiens gene names (unchecked): SPARC, UNG, DPP4, FABP4, BTC, LCN2, GDF15, RBP4, SPARCL1, MANF

Caption: Summarized mechanisms of the organokines in regulation of adipose tissue inflammation under obesity condition. Adipocytes (A) and macrophages (B) are the primary target cells. Red colors symbols reflect pro-inflammatory organokines, blue symbols reflect anti-inflammatory organokines. Red upward arrows reflect an increase of the organokines in obesity and blue downward arrows reflect decreased level of organokines in obesity. The overall roles of organokines has been categorized into 3 groups: chemokine, regulation of macrophage polarization and regulation of inflammatory pathways (Fig 1, box 1). CTRP3: C1q/TNF-related proteins; DEL-1: Developmental endothelial locus-1; DPP4: Dipeptidyl peptidase 4; FABP4: Fatty acid binding protein 4; FFA: Free Fatty Acids; FGF21: Fibroblast growth factor-21; GDF15: Growth differentiation factor 15; LCN2: Lipocalin-2; MCP-1: Monocyte chemoattractant protein-1; PAI-1: Plasminogen activator inhibitor 1; RBP4: Retinol-binding protein-4; SAA: serum amyloid A; SFRP5: Secreted frizzled-related protein 5; SPARC: Secreted protein acidic and rich in cysteine; WISP1: Wingless‐type (Wnt)-inducible signaling pathway protein-1.
Paper: Adipokines, Hepatokines and Myokines: Focus on Their Role and Molecular Mechanisms in Adipose Tissue Inflammation. Yakun Ren, et al. Front Endocrinol (Lausanne). 2022;13:873699. PMC9329830, F1
Pathway figure: Adipokines, Hepatokines and Myokines: Focus on Their Role and Molecular Mechanisms in Adipose Tissue Inflammation
